Capacity of Aptamers to Trigger Immune Activation in Human Blood
Potential Capacity of Aptamers to Trigger Immune Activation in Human Blood. Meltem Avci-Adali, et al. PLoS One. 2013;8(7):e68810. PMC3720859, Figure 4

Molecules are represented as nodes and the biological relationship between two nodes is represented as an edge (line). All edges are supported by at least one reference from the literature, from a textbook, or from canonical information stored in the Ingenuity Pathways Knowledge Base. The intensity of the node color indicates the degree of up- (red) or down- (green) regulation. Direct relationships are indicated by solid lines. Line beginnings and endings illustrate the direction of the relationship (e.g. arrow head indicates gene A influences gene B). Nodes are displayed using various shapes that represent the functional class of the gene product. Edges are displayed with various labels that describe the nature of the relationship between the nodes (e.g., P for phosphorylation, T for transcription).

Text mining of the figure suggests these Homo sapiens genes: LBP, APP, MYD88, TIRAP, TOLLIP, LPP, ELK1, EOS
